RHEA:22732: 4-hydroxyphenylacetate decarboxylase

Enzyme classification: EC 4.1.1.83, 4-hydroxyphenylacetate decarboxylase
Equation: 4-hydroxyphenylacetate + H(+) = 4-methylphenol + CO2
Participants:
- 4-hydroxyphenylacetate: CHEBI:48999; formula C8H7O3, charge -1; SMILES O=C([O-])Cc1ccc(O)cc1
- H(+) [hydron]: CHEBI:15378; formula H, charge 1; SMILES [H+]
- 4-methylphenol [p-cresol]: CHEBI:17847; formula C7H8O, charge 0; SMILES Cc1ccc(O)cc1
- CO2 [carbon dioxide]: CHEBI:16526; formula CO2, charge 0; SMILES O=C=O
Reaction SMILES (left to right): O=C([O-])CC1=CC=C(O)C=C1.[H+]>>CC1=CC=C(O)C=C1.O=C=O
Status: approved, chemically balanced.
Gene Ontology function: GO:0043722 4-hydroxyphenylacetate decarboxylase activity
Cross-references: MetaCyc 4.1.1.83-RXN; KEGG R07312

Enzymes curated in Swiss-Prot (10 proteins, 5 organisms):
- Clostridioides difficile (Peptoclostridium difficile): hpdC, 4-hydroxyphenylacetate decarboxylase small subunit (Q84F15; physiological direction left-to-right; experimental; PMID:11231288, PMID:16878993); hpdB, 4-hydroxyphenylacetate decarboxylase glycyl radical subunit (Q84F16; physiological direction left-to-right; experimental; PMID:11231288, PMID:16878993)
- Clostridium scatologenes: csdC, 4-hydroxyphenylacetate decarboxylase small subunit (Q38HX3; physiological direction left-to-right; experimental; PMID:16878993); csdB, 4-hydroxyphenylacetate decarboxylase glycyl radical subunit (Q38HX4; physiological direction left-to-right; experimental; PMID:16878993)
- Clostridioides difficile (strain 630) (Peptoclostridium difficile): hpdC, 4-hydroxyphenylacetate decarboxylase small subunit (Q18CP4; physiological direction left-to-right; by similarity); hpdB, 4-hydroxyphenylacetate decarboxylase glycyl radical subunit (Q18CP5; physiological direction left-to-right; by similarity)
- Clostridioides difficile (strain CD196) (Peptoclostridium difficile): hpdB, 4-hydroxyphenylacetate decarboxylase glycyl radical subunit (C9XIS5; physiological direction left-to-right; by similarity); hpdC, 4-hydroxyphenylacetate decarboxylase small subunit (C9XIS6; physiological direction left-to-right; by similarity)
- Clostridioides difficile (strain R20291) (Peptoclostridium difficile): hpdB, 4-hydroxyphenylacetate decarboxylase glycyl radical subunit (C9YHW1; physiological direction left-to-right; by similarity); hpdC, 4-hydroxyphenylacetate decarboxylase small subunit (C9YHW2; physiological direction left-to-right; by similarity)

Literature: PMID:11231288, PMID:3938267, PMID:15153112, PMID:16878993, PMID:29556105
